SEED subsystem: Pentose phosphate pathway

Functional roles, each with the reactions it catalyses.

Glucose-6-phosphate 1-dehydrogenase (EC 1.1.1.49)
  rxn00604: NADP + D-glucose-6-phosphate <=> NADPH + H+ + 6-phospho-D-glucono-1-5-lactone
  rxn01975: NADP + beta-D-Glucose 6-phosphate <=> NADPH + H+ + 6-phospho-D-glucono-1-5-lactone
6-phosphogluconolactonase (EC 3.1.1.31)
  rxn01476: H2O + 6-phospho-D-glucono-1-5-lactone => H+ + 6-Phospho-D-gluconate
6-phosphogluconolactonase (EC 3.1.1.31), eukaryotic type
  rxn01476: H2O + 6-phospho-D-glucono-1-5-lactone => H+ + 6-Phospho-D-gluconate
6-phosphogluconate dehydrogenase, decarboxylating (EC 1.1.1.44)
  rxn01115: NADP + 6-Phospho-D-gluconate <=> NADPH + CO2 + D-Ribulose5-phosphate
  rxn11040: NAD + 6-Phospho-D-gluconate <=> NADH + CO2 + D-Ribulose5-phosphate
Ribulose-phosphate 3-epimerase (EC 5.1.3.1)
  rxn01116: D-Ribulose5-phosphate <=> D-Xylulose5-phosphate
Xylulose-5-phosphate phosphoketolase (EC 4.1.2.9)
  rxn01187: Phosphate + D-Xylulose5-phosphate => H2O + Glyceraldehyde3-phosphate + Acetylphosphate
Transketolase (EC 2.2.1.1)
  rxn00785: D-fructose-6-phosphate + Glyceraldehyde3-phosphate <=> D-Xylulose5-phosphate + D-Erythrose4-phosphate
  rxn01200: Glyceraldehyde3-phosphate + Sedoheptulose7-phosphate <=> ribose-5-phosphate + D-Xylulose5-phosphate
Transketolase, C-terminal section (EC 2.2.1.1)
  rxn00785: D-fructose-6-phosphate + Glyceraldehyde3-phosphate <=> D-Xylulose5-phosphate + D-Erythrose4-phosphate
  rxn01200: Glyceraldehyde3-phosphate + Sedoheptulose7-phosphate <=> ribose-5-phosphate + D-Xylulose5-phosphate
Transketolase, N-terminal section (EC 2.2.1.1)
  rxn00785: D-fructose-6-phosphate + Glyceraldehyde3-phosphate <=> D-Xylulose5-phosphate + D-Erythrose4-phosphate
  rxn01200: Glyceraldehyde3-phosphate + Sedoheptulose7-phosphate <=> ribose-5-phosphate + D-Xylulose5-phosphate
Ribose-phosphate pyrophosphokinase (EC 2.7.6.1)
  rxn00770: ATP + ribose-5-phosphate <=> AMP + H+ + PRPP
Fructose-6-phosphate phosphoketolase (EC 4.1.2.22)
  rxn00548: Phosphate + D-fructose-6-phosphate => H2O + Acetylphosphate + D-Erythrose4-phosphate
Transaldolase (EC 2.2.1.2)
  rxn01333: Glyceraldehyde3-phosphate + Sedoheptulose7-phosphate <=> D-fructose-6-phosphate + D-Erythrose4-phosphate
6-phospho-3-hexuloisomerase
  rxn03644: D-arabino-6-Phospho-hex-3-ulose <=> D-fructose-6-phosphate
Ribose 5-phosphate isomerase A (EC 5.3.1.6)
  rxn00777: ribose-5-phosphate <=> D-Ribulose5-phosphate
Ribose 5-phosphate isomerase B (EC 5.3.1.6)
  rxn00777: ribose-5-phosphate <=> D-Ribulose5-phosphate
D-arabino-3-hexulose 6-phosphate formaldehyde lyase
  rxn03643: Formaldehyde + D-Ribulose5-phosphate <=> D-arabino-6-Phospho-hex-3-ulose
Phosphogluconate dehydratase (EC 4.2.1.12)
  rxn01477: 6-Phospho-D-gluconate => H2O + 2-Keto-3-deoxy-6-phosphogluconate

Class: Carbohydrates > Central carbohydrate metabolism